Text mining of the figure suggests these Homo sapiens genes: PTPRJ, MST1, PTPN6, LATS1, LATS2, PTPN13, PTPN14, PTPN21, TRIO, PTPRF, SRC, BCAR3, GRB2, PTPRA
Text mining of the figure suggests these Mus musculus genes: Ptprj, Mst1, Ptpn6, Lats1, Lats2, Ptpn13, Ptpn14, Ptpn21, Trio, Ptprf, Src, Bcar3, Grb2, Ptpra

Caption: Hippo pathway kinases regulate nuclear localisation of the transcriptional co-activators YAP1/TAZ. A direct inhibitory interaction occurs between YAP1 and the non-receptor PTPs PTPN14 and PTPN21. PTPN13 interacts with LATS2, but the functional relevance of this is unknown. A PTPRK substrate-trapping mutant bound the mitogen activated protein kinase MAP4K4/HGK. The receptors PTPRA, PTPRG, PTPRK, PTPRS and PTPRU reportedly interact with PTPN14 and/or PTPN13. Apically, PTPRJ interacts with ZO-1 and occludin at tight junctions. At epithelial adherens junctions, members of the R2B family and PTPN6 interact with p120cat; PTPRK and PTPRM can specifically dephosphorylate sites, Y904 and Y228. The R2B receptors can from a homophilic ‘spacer-clamp’ between adjacent cell membranes. At endothelial adherens junctions, NOTCH signalling triggers the formation of a complex between PTPRF, VE-cadherin and TRIO. At focal adhesions, phosphorylated PTPRA recruits a complex of breast cancer anti-estrogen resistance 3 (BCAR3), p130Cas and Grb2 and can dephosphorylate Src at the inhibitory phosphosite Y527.
Paper: Protein tyrosine phosphatases in cell adhesion. Katherine A. Young, et al. Biochem J. 2021 Mar 12;478(5):1061-1083. PMC7959691, F4
Pathway figure: PTP regulation of adhesion complexes and related pathways
